Organism: Staphylococcus aureus (strain MRSA252)

Sub-pathway: malonyl-CoA from acetyl-CoA
Step 1 of 1: Acetyl-coenzyme A carboxylase carboxyl transferase subunit alpha, gene accA (SAR1778), UniProt Q6GG07, EC 2.1.3.15
  N(6)-carboxybiotinyl-L-lysyl-[protein] + acetyl-CoA = N(6)-biotinyl-L-lysyl-[protein] + malonyl-CoA [RHEA:54728]
  Location: Cytoplasm
  Function: Component of the acetyl coenzyme A carboxylase (ACC) complex. First, biotin carboxylase catalyzes the carboxylation of biotin on its carrier protein (BCCP) and then the CO(2) group is transferred by the carboxyltransferase to acetyl-CoA to form malonyl-CoA.
  Evidence for the pathway: by sequence model
Step 1 of 1: Acetyl-coenzyme A carboxylase carboxyl transferase subunit beta, gene accD (SAR1779), UniProt Q6GG06, EC 2.1.3.15
  N(6)-carboxybiotinyl-L-lysyl-[protein] + acetyl-CoA = N(6)-biotinyl-L-lysyl-[protein] + malonyl-CoA [RHEA:54728]
  Cofactors: Zn(2+)
  Location: Cytoplasm
  Function: Component of the acetyl coenzyme A carboxylase (ACC) complex. Biotin carboxylase (BC) catalyzes the carboxylation of biotin on its carrier protein (BCCP) and then the CO(2) group is transferred by the transcarboxylase to acetyl-CoA to form malonyl-CoA.
  Evidence for the pathway: by sequence model

Pathway: malonyl-CoA biosynthesis (lipid metabolism) in Staphylococcus aureus (strain MRSA252).
